Oseltamivir
Canis lupus familiaris, Comparative Toxicogenomics Database, MeSH D053139

Effects on cell and tissue processes:
- Oseltamivir affects induction by virus of host autophagy, in Madin Darby Canine Kidney Cells (PMID 31765700)
- [Oseltamivir affects induction by virus of host autophagy] which results in decreased expression of ATG5 mRNA, in Madin Darby Canine Kidney Cells (PMID 31765700)
- [Oseltamivir affects induction by virus of host autophagy] which results in decreased expression of MAP1LC3B mRNA, in Madin Darby Canine Kidney Cells (PMID 31765700)
- Oseltamivir results in decreased killing by symbiont of host cells, in Madin Darby Canine Kidney Cells (PMID 28233349)
- Oseltamivir results in decreased viral gene expression, in Madin Darby Canine Kidney Cells (PMID 28233349)
- Oseltamivir affects viral process, in Madin Darby Canine Kidney Cells (PMID 31765700)
- Oseltamivir affects viral RNA genome replication, in Madin Darby Canine Kidney Cells (PMID 31765700)
